Acetarsol Drug Metabolism (SMP0130836, PW132504)

Organism: Homo sapiens
Category: Metabolite Pathway / Metabolic

Summary
Acetarsol is a drug that is not metabolized by the human body as determined by current research and biotransformer analysis. Acetarsol passes through the liver and is then excreted from the body mainly through the kidney.

Proteins
Solute carrier organic anion transporter family member 1B1 (SLCO1B1, Q9Y6L6)

Compounds and other labels in the diagram
Liver

References
PMID 29126136, PMID 10358072, PMID 10601278, PMID 10644574